Organisms with evidence: Comamonas testosteroni, Sphingomonas sp. SYK6, Phytopseudomonas straminea, Pseudomonas putida KT2440, Pseudomonas putida, Escherichia coli str. K-12 substr. MG1655
Source: MetaCyc
The source copy stores no step order; order and directions below are inferred from shared metabolites.

Steps:
1. oxygen + protocatechuate => H+ + 4-carboxy-2-hydroxymuconate-6-semialdehyde (EC 1.13.11.8)
   enzyme: protocatechuate 4,5-dioxygenase [Comamonas testosteroni], encoded by PmdA (Q8RNY0) + PmdB (Q8RNX9); cofactors: Fe2+; inhibited by Ni2+, Mn2+, Co2+
   enzyme: protocatechuate:oxygen 4,5-oxidoreductase (decyclizing) [Sphingomonas sp. SYK6], encoded by ligB (P22636) + ligA (P22635)
2. 4-carboxy-2-hydroxymuconate-6-semialdehyde => 2-hydroxy-4-carboxymuconate semialdehyde hemiacetal (spontaneous)
3. 2-hydroxy-4-carboxymuconate semialdehyde hemiacetal + NADP+ => 2-pyrone-4,6-dicarboxylate + NADPH + H+ (EC 1.1.1.312)
   enzyme: 4-carboxy-2-hydroxymuconate-6-semialdehyde dehydrogenase [Pseudomonas straminea], encoded by proD (Q75T27); inhibited by Hg2+, p-chloromercuribenzoate, N-ethylmaleimide, iodoacetate
   enzyme: 2-hydroxy-4-carboxymuconate-6-semialdehyde dehydrogenase [Sphingomonas sp. SYK6], encoded by ligC (Q9KWL3); inhibited by Hg2+, p-chloromercuribenzoate, 5,5'-dithio-bis-2-nitrobenzoate
4. 2-pyrone-4,6-dicarboxylate + H2O => (1E)-4-oxobut-1-ene-1,2,4-tricarboxylate + H+ (EC 3.1.1.57)
   enzyme: 2-pyrone-4,6-dicarboxylate hydrolase [Comamonas testosteroni], encoded by pmdD (Q93PS7); inhibited by Mn2+, Co2+, Cu2+, Zn2+
   enzyme: 2-pyrone-4,6-dicarboxylate hydrolase [Sphingomonas sp. SYK6], encoded by ligI (SLG_12570); inhibited by Zn2+, N-ethylmaleimide, 5,5'-dithio-bis-2-nitrobenzoate
   enzyme: 2-pyrone-4,6-dicarboxylate hydrolase [Pseudomonas straminea], encoded by proL (Q75T30); inhibited by p-chloromercuribenzoate, Hg2+, Cu2+, Mn2+, Zn2+, Co2+
   enzyme: 2-pyrone-4,6-dicarboxylate hydrolase, gene not recorded
5. (1E)-4-oxobut-1-ene-1,2,4-tricarboxylate <=> (1E,3E)-4-hydroxybuta-1,3-diene-1,2,4-tricarboxylate (EC 5.3.2.8; spontaneous)
   enzyme: 4-oxalomesaconate tautomerase [Pseudomonas putida], encoded by gllD (PP_2513)
6. (1E,3E)-4-hydroxybuta-1,3-diene-1,2,4-tricarboxylate + H2O <=> 2-hydroxy-4-oxobutane-1,2,4-tricarboxylate (EC 4.2.1.83)
   enzyme: 4-oxalomesaconate hydratase [Sphingomonas sp. SYK6], encoded by ligJ (SLG_12520); activated by L-cysteine; inhibited by Hg2+
   enzyme: 4-carboxy-2-hydroxymuconate hydratase [Comamonas testosteroni], encoded by pmdE (Q93PS9)
   enzyme: 4-oxalmesaconate hydratase [Pseudomonas putida], encoded by gllB (PP_2515); cofactors: Zn2+; located in cytosol
   enzyme: 4-oxalomesaconate hydratase [Pseudomonas straminea], encoded by proH (Q9AQI1); inhibited by copper sulfate, Hg2+, Zn2+, p-chloromercuribenzoate
7. 2-hydroxy-4-oxobutane-1,2,4-tricarboxylate <=> pyruvate + oxaloacetate (EC 4.1.3.17)
   enzyme: 4-carboxy-4-hydroxy-2-oxoadipate aldolase [Pseudomonas putida], encoded by galC (PP_2514); cofactors: Mn2+, Mg2+; inhibited by oxaloacetate (noncompetitive)
   enzyme: 4-carboxy-4-hydroxy-2-oxoadipate aldolase [Comamonas testosteroni], encoded by pmdF (Q93PS8)
   enzyme: 4-oxalocitramalate aldolase [Pseudomonas straminea], encoded by proA (Q9AQI0); cofactors: Mg2+; inhibited by oxaloacetate (competitive), p-chloromercuribenzoate, Hg2+
   enzyme: 4-oxalocitramalate aldolase [Sphingomonas sp. SYK6], encoded by ligK (SLG_12550); cofactors: Mg2+; inhibited by Hg2+, oxaloacetate (competitive), N-ethylmaleimide
   enzyme: 4-hydroxy-4-methyl-2-oxoglutarate aldolase [Pseudomonas putida], encoded by gllC
8. oxaloacetate + H+ => pyruvate + CO2 (EC 4.1.1.112)
   enzyme: oxaloacetate β-decarboxylase [Pseudomonas straminea], encoded by proA (Q9AQI0)
   enzyme: oxaloacetate decarboxylase [Escherichia coli], encoded by eda (b1850); located in cytosol
   enzyme: oxaloacetate β-decarboxylase [Sphingomonas sp. SYK6], encoded by ligK (SLG_12550); cofactors: Mg2+

Genes (20): PmdA, PmdB, ligB, ligA, proD, ligC, pmdD, ligI, proL, gllD, ligJ, pmdE, gllB, proH, galC, pmdF, proA, ligK, gllC, eda

Pathway name: protocatechuate degradation I (meta-cleavage pathway)

Identifier: P184-PWY
Synonyms: protocatechuate degradation via meta-cleavage; protocatechuate 4,5-cleavage
Pathway class: Protocatechuate Degradation
Part of: superpathway of vanillin and vanillate degradation
Expected taxonomic range: Pseudomonadota
Key reactions: protocatechuate:oxygen 4,5-oxidoreductase (decyclizing)
